GDP-glucose biosynthesis II
Source: HumanCyc, through Pathway Commons. Organism: Homo sapiens.
These relations were computed from reaction records, so a cited paper may support only one of the underlying steps.

Binary relations derived from the pathway's reactions:
- magnesium(2+) affects PGM2 [PMID 2533352].
- GCK catalyses a step that precedes the step catalysed by PGM1 [PMID 1871135, 2533352, 4829444, 7150652, 7902568, 8325892 and 8 more]; PGM2 [PMID 2533352, 8325892].
- HK1 catalyses a step that precedes the step catalysed by PGM1 [PMID 1637300, 1871135, 2533352, 4829444, 7150652, 7902568 and 9 more]; PGM2 [PMID 1637300, 2533352, 4829444].
- HK2 catalyses a step that precedes the step catalysed by PGM1 [PMID 1871135, 2177945, 2533352, 4829444, 7150652, 7902568 and 10 more]; PGM2 [PMID 2177945, 2533352, 4829444, 21177945].
- HK3 catalyses a step that precedes the step catalysed by PGM1 [PMID 1871135, 2533352, 4829444, 7150652, 7902568, 8325892 and 9 more]; PGM2 [PMID 2533352, 4829444, 21072205].
- HKDC1 catalyses a step that precedes the step catalysed by PGM1 [PMID 1871135, 2533352, 4829444, 7150652, 7902568, 8325892 and 8 more]; PGM2 [PMID 2533352, 4829444].
- D-glucopyranose is consumed under control of GCK [PMID 8325892]; HK1 [PMID 1637300]; HK2 [PMID 2177945, 21177945]; HK3 [PMID 21072205]; HKDC1.
- D-glucopyranose 6-phosphate is consumed under control of PGM1, PGM2 [PMID 2533352].
- alpha-D-glucose 1-phosphate(2-) is consumed under control of PGM1, PGM2 [PMID 2533352, 4829444].
- D-glucopyranose is used to produce D-glucopyranose 6-phosphate.
- D-glucopyranose 6-phosphate is used to produce alpha-D-glucose 1-phosphate(2-).
- alpha-D-glucose 1-phosphate(2-) is used to produce D-glucopyranose 6-phosphate, GDP-alpha-D-glucose(2-).
- GCK controls production of D-glucopyranose 6-phosphate [PMID 8325892].
- HK1 controls production of D-glucopyranose 6-phosphate [PMID 1637300].
- HK2 controls production of D-glucopyranose 6-phosphate [PMID 2177945, 21177945].
- HK3 controls production of D-glucopyranose 6-phosphate [PMID 21072205].
- HKDC1 controls production of D-glucopyranose 6-phosphate.
- Each of PGM1, PGM2 controls production of D-glucopyranose 6-phosphate [PMID 2533352]; alpha-D-glucose 1-phosphate(2-) [PMID 2533352, 4829444].

Genes (7): GCK, HK1, HK2, HK3, HKDC1, PGM1, PGM2
Small molecules (5): D-glucopyranose; D-glucopyranose 6-phosphate; GDP-alpha-D-glucose(2-); alpha-D-glucose 1-phosphate(2-); magnesium(2+)